MNXR100801: L-idonate 5-dehydrogenase

Reaction: NADH + H(+) + 5-dehydro-D-gluconate = L-idonate + NAD(+)
Mass and charge balanced.
EC numbers: 1.1.1; 1.1.1.264 (L-idonate 5-dehydrogenase [NAD(P)(+)]); 1.1.1.366 (L-idonate 5-dehydrogenase (NAD(+)))

The same reaction in each source database:
- BiGG IDOND (L-idonate 5-dehydrogenase): L-Idonate + Nicotinamide adenine dinucleotide = 5-Dehydro-D-gluconate + H+ + Nicotinamide adenine dinucleotide - reduced
- KEGG R05683 (L-idonate:NAD oxidoreductase): L-Idonate + NAD+ <=> 5-Dehydro-D-gluconate + NADH + H+
- MetaCyc RXN-12107 (L-idonate:NAD(P)+ oxidoreductase): L-idonate + NAD+ => 5-dehydro-D-gluconate + NADH + H+
- Rhea 21172: L-idonate + NAD(+) = 5-dehydro-D-gluconate + NADH + H(+)
- SABIO-RK 5279: NAD+ + L-Idonate = NADH + H+ + 5-Dehydro-D-gluconate
- ModelSEED rxn03953 (L-Idonate:NAD oxidoreductase; L-idonate 5-dehydrogenase; L-idonate:NAD(P)+ oxidoreductase; R05683): NAD + L-Idonate = NADH + H+ + 5-Dehydrogluconate
